Organism: Homo sapiens
Source: PhosphoSitePlus kinase-substrate dataset
Notation: residue and position, then seven residues on each side, with modifiable residues in lower case

Substrates (6):
- LATS1 (large tumor suppressor kinase 1): S464 NIPVRsNsFNNPLGN (in vivo and in vitro)
- CASP6 (caspase 6): S257 TLVNRKVsQRRVDFc in Peptidase_C14 (in vitro)
- CDKN1A (cyclin dependent kinase inhibitor 1A): S146 GRkRRQtsMTDFyHs (in vitro)
- TP53 (tumor protein p53): S392 FktEGPDsD______ (in vivo); S15 PsVEPPLsQEtFsDL in P53_TAD (in vivo)
- MAPT (microtubule associated protein tau): S262 NVKskIGstENLkHQ in Tubulin-binding (in vivo and in vitro); S356 rVQskIGsLDNItHV in Tubulin-binding (in vivo and in vitro)
- PPP1R12A (protein phosphatase 1 regulatory subunit 12A): S472 AGVTRsAssPRLsss (in vivo and in vitro); S910 sLLGRsGsysyLEER (in vivo and in vitro); S445 LGLRktGsyGALAEI (in vivo and in vitro)

Kinase: NUAK1 (NUAK family kinase 1)
